microRNA: hsa-miR-30e-5p
Species: Mus musculus
Database: miRTarBase
Content: experimentally tested microRNA to target interactions; genes are those of the organism named

Repressed targets with strong evidence (1):
- Snai1 (snail family zinc finger 1): Luciferase reporter assay (site gccccgggagaaagauguuuacauu); PMID 22227196
